Regulated operon: yxeE
Species: Bacillus subtilis 168
Database: DBTBS 4.1

Genes
Genes Synonyms Direction Genome position Function COG ID
yxeE
+ 4065597..4065962

 

Operon evidence: Northern blotting (0.3 kb transcript)
Reference: Yoshida K, et al. (2000), Kuwana R, et al. (2008)

Promoters

Binding factor Regulation Location Absolute position Binding seq.(cis-element) Experimental evidence
GerE Positive -53:+21 4065516..4065589 TCCTTTTTTGGGCGAATGCCGTGCCACTGTGCCAATGACTACATAAGTTATAAGGAATTCACCCACAAGGAGAC Kuwana R, et al. (2008): DB NB
SigK Promoter -37:+11 4065531..4065579 ATGCCGTGCCACTGTGCCAATGACTACATAAGTTATAAGGAATTCACCC Eichenberger P, et al. (2004): Race-PCR
Takamatsu H, et al. (2000): SDS-PAGE
Kuwana R, et al. (2008): DB NB PE

Terminator

Terminator sequence Absolute position Position from stop codon Free energy [kcal/mol] Downstream of
TGTAGTTCCTCTTTGACGGAATTTCTTTTCATTCAA
     >>>>>>   <<<<<<<
4066129..4066144
167..182
-4.3
yxeE
